MNXR101259: Histone-lysine N-methyltransferase, nuclear

Reaction: S-adenosyl-L-homocysteine + H(+) + Histone N6-methyl-L-lysine = Peptidyl-L-lysine + S-adenosyl-L-methionine
Mass and charge balanced.

The same reaction in each source database:
- BiGG LYSMTF1n (Histone-lysine N-methyltransferase, nuclear): S-Adenosyl-L-homocysteine + Histone N6-methyl-L-lysine = S-Adenosyl-L-methionine + Peptidyl-L-lysine
